1,3-dimethoxy-5-methyl-2-(3-methyl-6-(1-methylethenyl)-2-cyclohexen-1-yl)benzene
Rattus norvegicus, Comparative Toxicogenomics Database, MeSH C552735

Interactions in context:
- 1,3-dimethoxy-5-methyl-2-(3-methyl-6-(1-methylethenyl)-2-cyclohexen-1-yl)benzene inhibits the reaction [4-(3-3,4-p-menthadien-(1,8)-yl)olivetol inhibits the reaction [Streptozocin results in decreased secretion of ADIPOQ protein]] (PMID 29274332)
- 1,3-dimethoxy-5-methyl-2-(3-methyl-6-(1-methylethenyl)-2-cyclohexen-1-yl)benzene inhibits the reaction [4-(3-3,4-p-menthadien-(1,8)-yl)olivetol results in increased expression of ADIPOQ protein] (PMID 29274332)
- 1,3-dimethoxy-5-methyl-2-(3-methyl-6-(1-methylethenyl)-2-cyclohexen-1-yl)benzene inhibits the reaction [4-(3-3,4-p-menthadien-(1,8)-yl)olivetol inhibits the reaction [Streptozocin results in increased expression of ADIPOR1 protein]] (PMID 29274332)
- [Dietary Fats co-treated with 1,3-dimethoxy-5-methyl-2-(3-methyl-6-(1-methylethenyl)-2-cyclohexen-1-yl)benzene] affects the expression of APPL2 mRNA (PMID 32824681)
- 1,3-dimethoxy-5-methyl-2-(3-methyl-6-(1-methylethenyl)-2-cyclohexen-1-yl)benzene inhibits the reaction [4-(3-3,4-p-menthadien-(1,8)-yl)olivetol inhibits the reaction [Streptozocin results in increased expression of CAT protein]] (PMID 29274332)
- 1,3-dimethoxy-5-methyl-2-(3-methyl-6-(1-methylethenyl)-2-cyclohexen-1-yl)benzene inhibits the reaction [4-(3-3,4-p-menthadien-(1,8)-yl)olivetol results in increased expression of GPR18 protein] (PMID 29274332)
- 1,3-dimethoxy-5-methyl-2-(3-methyl-6-(1-methylethenyl)-2-cyclohexen-1-yl)benzene inhibits the reaction [4-(3-3,4-p-menthadien-(1,8)-yl)olivetol inhibits the reaction [Streptozocin results in decreased phosphorylation of MAPK1 protein]] (PMID 29274332)
- 1,3-dimethoxy-5-methyl-2-(3-methyl-6-(1-methylethenyl)-2-cyclohexen-1-yl)benzene inhibits the reaction [4-(3-3,4-p-menthadien-(1,8)-yl)olivetol inhibits the reaction [Streptozocin results in decreased phosphorylation of MAPK3 protein]] (PMID 29274332)
- 1,3-dimethoxy-5-methyl-2-(3-methyl-6-(1-methylethenyl)-2-cyclohexen-1-yl)benzene inhibits the reaction [4-(3-3,4-p-menthadien-(1,8)-yl)olivetol inhibits the reaction [Streptozocin results in decreased phosphorylation of NOS3 protein]] (PMID 29274332)

Effects on cell and tissue processes:
- 1,3-dimethoxy-5-methyl-2-(3-methyl-6-(1-methylethenyl)-2-cyclohexen-1-yl)benzene inhibits the reaction [4-(3-3,4-p-menthadien-(1,8)-yl)olivetol inhibits the reaction [Streptozocin results in decreased activation of protein kinase B activity]], in Myocardium (PMID 29274332)
- 1,3-dimethoxy-5-methyl-2-(3-methyl-6-(1-methylethenyl)-2-cyclohexen-1-yl)benzene inhibits the reaction [4-(3-3,4-p-menthadien-(1,8)-yl)olivetol inhibits the reaction [Streptozocin results in increased lipid oxidation]], in Myocardium (PMID 29274332)
- 1,3-dimethoxy-5-methyl-2-(3-methyl-6-(1-methylethenyl)-2-cyclohexen-1-yl)benzene inhibits the reaction [4-(3-3,4-p-menthadien-(1,8)-yl)olivetol inhibits the reaction [[Streptozocin results in increased lipid oxidation] which results in increased abundance of Malondialdehyde]], in Myocardium (PMID 29274332)
- 1,3-dimethoxy-5-methyl-2-(3-methyl-6-(1-methylethenyl)-2-cyclohexen-1-yl)benzene inhibits the reaction [4-(3-3,4-p-menthadien-(1,8)-yl)olivetol inhibits the reaction [Streptozocin promotes the reaction [Acetylcholine results in increased negative regulation of heart contraction]]], in Vagus Nerve (PMID 29274332)
- 1,3-dimethoxy-5-methyl-2-(3-methyl-6-(1-methylethenyl)-2-cyclohexen-1-yl)benzene inhibits the reaction [4-(3-3,4-p-menthadien-(1,8)-yl)olivetol inhibits the reaction [Streptozocin results in increased negative regulation of nitric oxide biosynthetic process]], in Serum (PMID 29274332)
- 1,3-dimethoxy-5-methyl-2-(3-methyl-6-(1-methylethenyl)-2-cyclohexen-1-yl)benzene inhibits the reaction [4-(3-3,4-p-menthadien-(1,8)-yl)olivetol inhibits the reaction [Streptozocin results in increased negative regulation of nitric oxide biosynthetic process]], in Myocardium (PMID 29274332)
- 1,3-dimethoxy-5-methyl-2-(3-methyl-6-(1-methylethenyl)-2-cyclohexen-1-yl)benzene results in increased negative regulation of response to drug, in Cardiovascular System (PMID 29274332)
- [1,3-dimethoxy-5-methyl-2-(3-methyl-6-(1-methylethenyl)-2-cyclohexen-1-yl)benzene results in increased negative regulation of response to drug] which results in decreased susceptibility to 4-(3-3,4-p-menthadien-(1,8)-yl)olivetol, in Cardiovascular System (PMID 29274332)
- 1,3-dimethoxy-5-methyl-2-(3-methyl-6-(1-methylethenyl)-2-cyclohexen-1-yl)benzene inhibits the reaction [4-(3-3,4-p-menthadien-(1,8)-yl)olivetol results in increased negative regulation of systemic arterial blood pressure], in Cardiovascular System (PMID 29274332)
- 1,3-dimethoxy-5-methyl-2-(3-methyl-6-(1-methylethenyl)-2-cyclohexen-1-yl)benzene inhibits the reaction [O-1602 compound inhibits the reaction [[Carrageenan co-treated with Kaolin] results in increased sensory perception of pain]], in Knee Joint (PMID 21683763)
- 1,3-dimethoxy-5-methyl-2-(3-methyl-6-(1-methylethenyl)-2-cyclohexen-1-yl)benzene inhibits the reaction [3-(5-dimethylcarbamoylpent-1-enyl)-N-(2-hydroxy-1-methylethyl)benzamide inhibits the reaction [Methoxamine results in increased vasoconstriction]], in Mesenteric Arteries (PMID 17891160)
- 1,3-dimethoxy-5-methyl-2-(3-methyl-6-(1-methylethenyl)-2-cyclohexen-1-yl)benzene inhibits the reaction [N-arachidonylglycine inhibits the reaction [Phenylephrine results in increased vasoconstriction]], in Mesenteric Arteries (PMID 27890711)
- 1,3-dimethoxy-5-methyl-2-(3-methyl-6-(1-methylethenyl)-2-cyclohexen-1-yl)benzene promotes the reaction [Capsaicin inhibits the reaction [3-(5-dimethylcarbamoylpent-1-enyl)-N-(2-hydroxy-1-methylethyl)benzamide inhibits the reaction [Methoxamine results in increased vasoconstriction]]], in Mesenteric Arteries (PMID 17891160)
- Capsaicin promotes the reaction [1,3-dimethoxy-5-methyl-2-(3-methyl-6-(1-methylethenyl)-2-cyclohexen-1-yl)benzene inhibits the reaction [3-(5-dimethylcarbamoylpent-1-enyl)-N-(2-hydroxy-1-methylethyl)benzamide inhibits the reaction [Methoxamine results in increased vasoconstriction]]], in Mesenteric Arteries (PMID 17891160)
